Caption: Attachment of 3-deoxy-D-manno-octulosonate (Kdo) to lipid IVA in the P. gingivalis W50 strain. The reactions are shown with detailed structures of substrates and products. Reconstruction and assignments were performed as described in the Materials and Methods section. The pathway enzymes (green) and genes (purple) are shown on the right, while EC numbers for the enzymes (blue) are shown on the left. Chemical compound names (red) are shown below the structures.
Paper: Prediction of Selected Biosynthetic Pathways for the Lipopolysaccharide Components in Porphyromonas gingivalis. Wieslaw Swietnicki, et al. Pathogens. 2021 Mar;10(3):374. PMC8003790, F3
Pathway figure: Attachment of 3-deoxy-D-manno-octulosonate (Kdo) to lipid IVA in the P
